MNXR105783: Y+LAT2 Utilized transport

Reaction: L-valine (MNXM199) [side 1] + Na(+) (MNXM27) [side 1] + L-isoleucine (MNXM728337) [side 2] = L-valine (MNXM199) [side 2] + Na(+) (MNXM27) [side 2] + L-isoleucine (MNXM728337) [side 1]
Mass and charge balanced. Transport between compartments.
Compounds:
- L-valine (MNXM199; chebi:57762), C5H11NO2, charge 0, SMILES CC(C)[C@H]([NH3+])C(=O)[O-]
- Na(+) (MNXM27; chebi:29101), Na, charge 1, SMILES [Na+]
- L-isoleucine (MNXM728337; chebi:58045), C6H13NO2, charge 0, SMILES CC[C@H](C)[C@H]([NH3+])C(=O)[O-]

The same reaction in each source database:
- BiGG r1866 (Y+LAT2 Utilized transport): Sodium [cytosol] + L-Valine [cytosol] + L-Isoleucine [extracellular] = L-Isoleucine [cytosol] + Sodium [extracellular] + L-Valine [extracellular]
- VMH r1866: Sodium [extracellular] + L-isoleucine [cytosol] + L-valine [extracellular] => Sodium [cytosol] + L-isoleucine [extracellular] + L-valine [cytosol]
